M_trehalose_methoxy_mycolate_phosphate_2_cyclopropanated_rings (cpd16272) in ModelSEED biochemistry

formula C96H184O16P, charge -1, mass 1623.0

Formed in:
- H+ + Trehalose 6-phosphate + M_PPM_methoxy_mycolate__2_cyclopropanated_rings <=> M_Polyprenyl_mannose + M_trehalose_methoxy_mycolate_phosphate_2_cyclopropanated_rings (rxn11365)
Consumed in:
- M_trehalose_methoxy_mycolate_phosphate_2_cyclopropanated_rings <=> Phosphate + M_trehalose_methoxy_mycolate__2_cyclopropanated_rings (rxn11370)